mediator of RNA polymerase II transcription subunit 11, fungi type
KEGG ortholog K15132
Symbol: MED11

Genes in model organisms:
  Saccharomyces cerevisiae (budding yeast): MED11
